Reaction: alpha-D-ribofuranose 5-phosphate = D-ribulose 5-phosphate + 2 H(+)
Mass and charge balanced.

The same reaction in each source database:
- BiGG: D-Ribulose 5-phosphate = Alpha-D-Ribose 5-phosphate
- KEGG: D-Ribose 5-phosphate <=> D-Ribulose 5-phosphate
- ModelSEED: ribose-5-phosphate = D-Ribulose5-phosphate
- ModelSEED: alpha-D-Ribose 5-phosphate = D-Ribulose5-phosphate

Names: Ribose-5-phosphate isomerase; Ribose-5-phosphateisomerase,glycosomal; D-Ribose-5-phosphate ketol-isomerase Pentose phosphate pathway; D-ribose-5-phosphate aldose-ketose-isomerase; 5-phosphoribose isomerase; D-Ribose-5-phosphate ketol-isomerase; D-ribose 5-phosphate isomerase; D-ribose-5-phosphate ketol-isomerase; Phosphopentoseisomerase; Phosphoriboisomerase; R01056; RPI; Ribose 5-phosphate epimerase; Ribose 5-phosphate isomerase; Ribose phosphate isomerase; phosphopentosisomerase; ribose 5-phosphate epimerase; ribose 5-phosphate isomerase A; ribose phosphate isomerase; ribose-5-phosphate isomerase; ribose-5-phosphateisomerase; RIB5PISOM-RXN.d; R_RPIh; RIB5PISOM-RXN.n
EC numbers: 5.3.1.6 (ribose-5-phosphate isomerase)
Source identifiers: BiGG RPI, BiGG RPIg, BiGG RPIh, BiGG r0249, KEGG R01056, ModelSEED rxn00777, ModelSEED rxn15114, ModelSEED rxn28141, ModelSEED rxn34267, ModelSEED rxn38284
MetaNetX MNXR189850
